Automatic matches of the figure's words to Homo sapiens gene names (unchecked): CD81, CD9, SHH, MMP2

Caption: Roles of CAF-derived exosomal proteins in tumorigenesis. (A) CAF-derived exosomal TGF-β can activate the TGF-β–SMAD signaling pathway to promote EMT in ovarian cancer. (B) CAF-derived exosomal CD81 can trigger the WNT signaling cascade contributing to the metastasis of breast cancer. (C) CAF-derived exosomal CD9 can activate MMP2 signaling enhancing the migration and invasiveness of gastric cancer cells. (D) CAF-derived exosomal SHH can launch the SHH signaling pathway thus increasing the proliferation and metastasis of esophageal squamous cell cancer (ESCC) cells.
Paper: Emerging Role of Cancer-Associated Fibroblasts-Derived Exosomes in Tumorigenesis. Lushan Peng, et al. Front Immunol. 2021;12:795372. PMC8764452, F2
Pathway figure: Emerging Role of Cancer-Associated Fibroblasts-Derived Exosomes in Tumorigenesis
